MIBiG BGC0000605: GE37468

Organism: Streptomyces sp. ATCC 55365 (NCBI taxon 1073998)
Biosynthetic class: ribosomal, RiPP (RiPP type Thiopeptide)
Locus: JN052143.1, positions 7234-24412
Annotation: completeness unknown, quality questionable.

Compounds
- GE37468: C59H52N14O12S5, 1308.2493 Da; SMILES CC1CC(O)N2C1C1=NC(=CS1)C1=NC(=CS1)C1=NC(=CC=C1C1=NC(=C(C)O1)C(=O)NC(CC(N)=O)C1=NC(=CS1)C(=O)NC(CC1=CC=CC=C1)C1=NC(CS1)C(=O)NC(CC1=CC=C(O)C=C1)C2=O)C1=NC(=CS1)C(=O)NC(=C)C(=O)NC(=C)C(O)=O; bioactivity: antibacterial; database ids npatlas:NPA01856

Genes, in cluster order
- getA (AEM00614.1): GE37468 structural preprotein
- getB (AEM00615.1): ABC transport associated protein. predicted role: transport
- getC (AEM00616.1): ABC type II transporter protein. predicted role: transport
- getD (AEM00617.1): lantibiotic-type dehydratase. predicted role: biosynthetic; domains Lant_dehydr_N
- getE (AEM00618.1): lantibiotic-type dehydratase. predicted role: biosynthetic; domains Lant_dehydr_C
- getF (AEM00619.1): putative aza-diels-alderase protein. predicted role: biosynthetic; domains Lant_dehydr_C
- getG (AEM00620.1): dehydrogenase. predicted role: biosynthetic; domains PF00881
- getH (AEM00621.1): GetH
- getI (AEM00626.1): cyclodehydratase. predicted role: biosynthetic; domains YcaO, TIGR03604
- getJ (AEM00625.1): P450 monooxygenase. predicted role: biosynthetic, additional; domains p450
- getK (AEM00624.1): dehydrogenase
- getL (AEM00623.1): transcriptional regulator
- getM (AEM00622.1): aminohydrolase/peptidase. predicted role: biosynthetic, additional

References: PMID 21788474